EC 2.5.1.B14: (2E,6E)-farnesyl-diphosphate all-trans-nonaprenyl diphosphate synthase (BRENDA)
Reaction: (2E,6E)-farnesyl diphosphate + 6 isopentenyl diphosphate = 6 diphosphate + all-trans-nonaprenyl diphosphate
Class: Transferases > Transferring alkyl or aryl groups, other than methyl groups > Transferring alkyl or aryl groups, other than methyl groups (only sub-subclass identified to date)
Synonyms: OsSPS1, SPPS, SPS, SPS1
BRENDA pathways: isoprenoid biosynthesis
KEGG pathways: Biosynthesis of secondary metabolites; Terpenoid backbone biosynthesis
MetaCyc pathways: nonaprenyl diphosphate biosynthesis I; nonaprenyl diphosphate biosynthesis II

Protein in Oryza sativa: SPS1 (Q653T6) (SPS1 (Q653T6): isoform SPS1) [Ohara 2010]; SPS1 (Q653T6) (gene OsSPS1) [Yan 2015]; studied in [Yan 2017]
Natural substrates and products in Oryza sativa: (2E,6E)-farnesyl diphosphate + 6 isopentenyl diphosphate -> 6 diphosphate + all-trans-nonaprenyl diphosphate (OsSPS1 is involved in the supply of all-trans-nonaprenyl diphosphate for ubiquinone-9 biosynthesis) [Ohara 2010]; farnesyl diphosphate + 6 isopentenyl diphosphate -> 6 diphosphate + all-trans-nonaprenyl diphosphate [Yan 2015]; geranyl diphosphate + 7 isopentenyl diphosphate -> 7 diphosphate + all-trans-nonaprenyl diphosphate [Yan 2015]; (2E,6E)-farnesyl diphosphate + 6 isopentenyl diphosphate -> 6 diphosphate + solanesyl diphosphate [Yan 2017]; dimethylallyl diphosphate + 8 isopentenyl diphosphate -> 8 diphosphate + solanesyl diphosphate [Yan 2017]; geranyl diphosphate + 7 isopentenyl diphosphate -> 7 diphosphate + solanesyl diphosphate [Yan 2017]; geranylgeranyl diphosphate + 5 isopentenyl diphosphate -> 5 diphosphate + solanesyl diphosphate [Yan 2017]
Substrates and products in Oryza sativa: (2E,6E)-farnesyl diphosphate + 6 isopentenyl diphosphate -> 6 diphosphate + all-trans-nonaprenyl diphosphate (best substrate; product: products range from C 15 to C45) [Ohara 2010]; (2E,6E)-farnesyl diphosphate + 6 isopentenyl diphosphate -> 6 diphosphate + all-trans-nonaprenyl diphosphate (farnesyl diphosphate is the preferred substrate, OsSPS1) [Ohara 2010]; dimethylallyl diphosphate + 8 isopentenyl diphosphate -> 8 diphosphate + all-trans-nonaprenyl diphosphate (6% of the activity with farnesyl diphosphate, OsSPS1) [Ohara 2010]; dimethylallyl diphosphate + isopentenyl diphosphate -> diphosphate + ? (6% of the rate with farnesyl diphosphate) [Ohara 2010]; geranyl diphosphate + 7 isopentenyl diphosphate -> 7 diphosphate + all-trans-nonaprenyl diphosphate (59.3% of the activity with farnesyl diphosphate, OsSPS1) [Ohara 2010]; geranyl diphosphate + 7 isopentenyl diphosphate -> 7 diphosphate + all-trans-nonaprenyl diphosphate (59% of the rate with farnesyl diphosphate) [Ohara 2010]; geranylgeranyl diphosphate + 5 isopentenyl diphosphate -> 5 diphosphate + all-trans-nonaprenyl diphosphate (8.23% of the activity with farnesyl diphosphate, OsSPS1) [Ohara 2010]; geranylgeranyl diphosphate + 5 isopentenyl diphosphate -> 5 diphosphate + all-trans-nonaprenyl diphosphate (8.2% of the rate with farnesyl diphosphate; product: products range from C 15 to C45) [Ohara 2010]; farnesyl diphosphate + 6 isopentenyl diphosphate -> 6 diphosphate + all-trans-nonaprenyl diphosphate (farnesyl diphosphate is the preferred acceptor substrate) [Yan 2015]; geranyl diphosphate + 7 isopentenyl diphosphate -> 7 diphosphate + all-trans-nonaprenyl diphosphate (cf. EC 2.5.1.84) [Yan 2015]
Function in Oryza sativa: physiological function (isoform SPS1 is able to complement the yeast coq1 disruptant, which does not form ubiquinone. tranformants produce ubiquinone 9 instead of the native yeast product ubiquinone 6) [Ohara 2010]; metabolism (solanesyl diphosphate is a precursor for solanesol biosynthesis. In the solanesol biosynthetic pathway, isopentenyl diphosphate is first isomerised to form dimethylallyl diphosphate by isopentenyl diphosphate isomerase, Ipi, which then binds to isopentenyl diphosphates one by one in the head-tail mode) [Yan 2015]; metabolism (key enzyme for the biosynthesis of solanesol) [Yan 2017]
Localisation in Oryza sativa: mitochondrion [Ohara 2010]; mitochondrion (isoform SPS1 shows a putative mitochondrial signal peptide sequence) [Ohara 2010]; mitochondrion (mitchondrial isozyme OsSPS1) [Yan 2015]; mitochondrion (isoform SPS1) [Yan 2017]; plastid (isoform SPS2) [Yan 2017]
Source tissue in Oryza sativa: leaf [Ohara 2010, Yan 2017]; root (high expression level) [Ohara 2010]; root (expression is highest in root) [Ohara 2010]; stem [Ohara 2010, Yan 2017]; root [Yan 2017]
Post-translational modification in Oryza sativa: proteolytic modification (isoform SPS1 shows a putative mitochondrial signal peptide sequence) [Ohara 2010]
Cloning in Oryza sativa: expression in yeast [Ohara 2010]
Names used in Oryza sativa: OsSPS1 [Ohara 2010, Yan 2015]; SPS1 [Ohara 2010, Yan 2017]; solanesyl diphosphate synthase [Yan 2015, Yan 2017]; SPP synthase [Yan 2015]; SPS [Yan 2015]; Sps2 [Yan 2017]

Protein in Nicotiana tabacum: cultivar Honghuadajinyuan [Yan 2018]; cultivar Honghua Dajinyuan [Yan 2017]; cultivar Hongda [Yan 2020]
Natural substrates and products in Nicotiana tabacum: (2E,6E)-farnesyl diphosphate + 6 isopentenyl diphosphate -> 6 diphosphate + solanesyl diphosphate [Yan 2018, Yan 2017, Yan 2020]; dimethylallyl diphosphate + 8 isopentenyl diphosphate -> 8 diphosphate + solanesyl diphosphate [Yan 2018, Yan 2017, Yan 2020]; geranyl diphosphate + 7 isopentenyl diphosphate -> 7 diphosphate + solanesyl diphosphate [Yan 2018, Yan 2017, Yan 2020]; geranylgeranyl diphosphate + 5 isopentenyl diphosphate -> 5 diphosphate + solanesyl diphosphate [Yan 2018, Yan 2017, Yan 2020]
Inhibitors (-) in Nicotiana tabacum: aclonifen [Yan 2018]
Function in Nicotiana tabacum: metabolism (key enzyme for the biosynthesis of solanesol) [Yan 2017]; metabolism (solanesyl diphosphate synthase 1 is the key enzyme in solanesol biosynthesis) [Yan 2020]; physiological function (isoform SPS1 overexpression significantly increases leaf growth, photosynthesis, and chlorophyll content) [Yan 2020]
Expression in Nicotiana tabacum: up-regulated (moderately high temperature treatment (day/night temperature 30°C/24°C) leads to a significant upregulation of the enzyme transcription level in tobacco leaves at 3, 6, 9, and 12 days after treatment) [Yan 2018]
Localisation in Nicotiana tabacum: chloroplast [Yan 2018]; mitochondrion [Yan 2017]
Source tissue in Nicotiana tabacum: leaf [Yan 2018, Yan 2017, Yan 2020]; leaf (highest expression) [Yan 2017]; root [Yan 2017]; stem [Yan 2017]
Cloning in Nicotiana tabacum: expressed in Escherichia coli [Yan 2020]
Names used in Nicotiana tabacum: solanesyl diphosphate synthase [Yan 2018, Yan 2017]; SPS [Yan 2018]; SPS1 [Yan 2017]; SPS1 (isoform) [Yan 2017, Yan 2020]; Sps2 [Yan 2017]; Sps2 (isoform) [Yan 2017]; solanesyl diphosphate synthase 1 [Yan 2020]

Protein in Solanum lycopersicum: SppS (Q09IV6) [Jones 2013]; studied in [Yan 2017]
Natural substrates and products in Solanum lycopersicum: (2E,6E)-farnesyl diphosphate + 6 isopentenyl diphosphate -> 6 diphosphate + solanesyl diphosphate [Yan 2017]; dimethylallyl diphosphate + 8 isopentenyl diphosphate -> 8 diphosphate + solanesyl diphosphate [Yan 2017]; geranyl diphosphate + 7 isopentenyl diphosphate -> 7 diphosphate + solanesyl diphosphate [Yan 2017]; geranylgeranyl diphosphate + 5 isopentenyl diphosphate -> 5 diphosphate + solanesyl diphosphate [Yan 2017]
Substrates and products in Solanum lycopersicum: (2E,6E)-farnesyl diphosphate + 6 isopentenyl diphosphate -> 6 diphosphate + all-trans-nonaprenyl diphosphate (vmax/Km for (2E,6E)-farnesyl diphosphate is 2.8fold higher than vmax/Km for geranylgeranyl diphosphate) [Jones 2013]; geranylgeranyl diphosphate + 5 isopentenyl diphosphate -> 5 diphosphate + all-trans-nonaprenyl diphosphate (vmax/Km for (2E,6E)-farnesyl diphosphate is 2.8fold higher than vmax/Km for geranylgeranyl diphosphate) [Jones 2013]
KM in Solanum lycopersicum: 0.00046 mM for geranylgeranyl diphosphate (pH 7.5, 30°C) [Jones 2013]; 0.00151 mM for (2E,6E)-farnesyl diphosphate (pH 7.5, 30°C) [Jones 2013]
Function in Solanum lycopersicum: physiological function (when expressed in Escherichia coli, enzyme extends the prenyl chain length of the endogenous ubiquinone to nine isoprene units respectively. In planta, constitutive overexpression elevates the plastoquinone content of immature tobacco leaves. Virus-induced gene silencing shows that the enzyme is necessary for normal chloroplast structure and function. Plants silenced for SPS are photobleached and accumulate phytoene) [Jones 2013]; metabolism (key enzyme for the biosynthesis of solanesol) [Yan 2017]
Localisation in Solanum lycopersicum: plastid (product solanesol is associated with thylakoid membranes) [Jones 2013]; plastid [Yan 2017]
Source tissue in Solanum lycopersicum: leaf [Yan 2017]; root [Yan 2017]; stem [Yan 2017]
Names used in Solanum lycopersicum: SPPS [Jones 2013]; SPS [Jones 2013]; solanesyl diphosphate synthase [Yan 2017]; SPS1 [Yan 2017]; Sps2 [Yan 2017]

Protein in Arabidopsis thaliana: studied in [Yan 2017]
Natural substrates and products in Arabidopsis thaliana: (2E,6E)-farnesyl diphosphate + 6 isopentenyl diphosphate -> 6 diphosphate + solanesyl diphosphate [Yan 2017]; dimethylallyl diphosphate + 8 isopentenyl diphosphate -> 8 diphosphate + solanesyl diphosphate [Yan 2017]; geranyl diphosphate + 7 isopentenyl diphosphate -> 7 diphosphate + solanesyl diphosphate [Yan 2017]; geranylgeranyl diphosphate + 5 isopentenyl diphosphate -> 5 diphosphate + solanesyl diphosphate [Yan 2017]
Function in Arabidopsis thaliana: metabolism (key enzyme for the biosynthesis of solanesol) [Yan 2017]
Localisation in Arabidopsis thaliana: plastid [Yan 2017]
Source tissue in Arabidopsis thaliana: leaf [Yan 2017]; root [Yan 2017]; stem [Yan 2017]
Names used in Arabidopsis thaliana: solanesyl diphosphate synthase [Yan 2017]; SPS1 [Yan 2017]; Sps2 [Yan 2017]

References:
[Ohara 2010] Ohara, K.; Sasaki, K.; Yazaki, K. Two solanesyl diphosphate synthases with different subcellular localizations and their respective physiological roles in Oryza sativa (2010), J. Exp. Bot., 61, 2683-2692.
[Jones 2013] Jones, M.; Perez-Fons, L.; Robertson, F.; Bramley, P.; Fraser, P. Functional characterization of long-chain prenyl diphosphate synthases from tomato (2013), Biochem. J., 449, 729-740.
[Yan 2015] Yan, N.; Liu, Y.; Gong, D.; Du, Y.; Zhang, H.; Zhang, Z. Solanesol: a review of its resources, derivatives, bioactivities, medicinal applications, and biosynthesis (2015), Phytochem. Rev., 14, 403-417.
[Yan 2018] Yan, N.; Du, Y.; Zhang, H.; Zhang, Z.; Liu, X.; Shi, J.; Liu, Y. RNA sequencing provides insights into the regulation of solanesol biosynthesis in Nicotiana tabacum induced by moderately high temperature (2018), Biomolecules, 8, 165 .
[Yan 2017] Yan, N.; Liu, Y.; Zhang, H.; Du, Y.; Liu, X.; Zhang, Z. Solanesol biosynthesis in plants (2017), Molecules, 22, 510 .
[Yan 2020] Yan, N.; Gai, X.; Xue, L.; Du, Y.; Shi, J.; Liu, Y. Effects of NtSPS1 overexpression on solanesol content, plant growth, photosynthesis, and metabolome of Nicotiana tabacum (2020), Plants (Basel), 9, 518 .